MNXR113243: acetyl-CoA:UDP-4-amino-4,6-dideoxy-N-acetyl-beta-L-altrosamine 4-N-acetyltransferase

Reaction: acetyl-CoA + UDP-4-amino-4,6-dideoxy-N-acetyl-beta-L-altrosamine = H(+) + UDP-2,4-diacetamido-2,4,6-trideoxy-beta-L-altrose + CoA
Mass and charge balanced.
EC numbers: 2.3.1.-; 2.3.1.202 (UDP-4-amino-4,6-dideoxy-N-acetyl-beta-L-altrosamine N-acetyltransferase)

The same reaction in each source database:
- KEGG R09842 (acetyl-CoA:UDP-4-amino-4,6-dideoxy-N-acetyl-beta-L-altrosamine 4-N-acetyltransferase): UDP-4-amino-4,6-dideoxy-N-acetyl-beta-L-altrosamine + Acetyl-CoA <=> UDP-2,4-bis(acetamido)-2,4,6-trideoxy-beta-L-altropyranose + CoA
- MetaCyc RXN-10000: UDP-4-amino-4,6-dideoxy-N-acetyl-beta-L-altrosamine + acetyl-CoA => H+ + UDP-2,4-diacetamido-2,4,6-trideoxy-beta-L-altropyranose + coenzyme A
- Rhea 34155: UDP-4-amino-4,6-dideoxy-N-acetyl-beta-L-altrosamine + acetyl-CoA = UDP-2,4-diacetamido-2,4,6-trideoxy-beta-L-altrose + CoA + H(+)
- ModelSEED rxn16683 (acetyl-CoA:UDP-4-amino-4,6-dideoxy-N-acetyl-beta-L-altrosamine 4-N-acetyltransferase; R09842): Acetyl-CoA + UDP-4-amino-4,6-dideoxy-N-acetyl-beta-L-altrosamine = CoA + H+ + UDP-2,4-bis(acetamido)-2,4,6-trideoxy-beta-L-altropyranose
- ModelSEED rxn20797 (RXN-10000.c): Acetyl-CoA + UDP-4-amino-4,6-dideoxy-N-acetyl-beta-L-altrosamine = CoA + H+ + UDP-2,4-bis(acetylamino)-2,4,6-trideoxy-beta-L-altropyranose
